EC 3.4.17.21: Glutamate carboxypeptidase II (BRENDA) (part 6 of 8)
Reaction: release of an unsubstituted, C-terminal glutamyl residue, typically from Ac-Asp-Glu or folylpoly-gamma-glutamates

Expression:
- docetaxel down-regulates the expression of androgen receptor and prostate-specific antigen but not prostate-specific membrane antigen in prostate cancer cell lines; Homo sapiens [Kuroda 2009]
- down-regulated (Lentivirus-mediated RNAi inhibits PSMA mRNA and protein expression in LNCaP and DU-145 cells, PSMA RNAi induces the changes of cell cycle, overview); Homo sapiens [Guo 2011]
- down-regulated (inhibition of LNCaP cell growth by mono- and bispecific antisense oligonucleotides directed against bcl-2 and epidermal growth factor receptor, EGFR, inhibition of expression of non-targeted proteins prostate-specific membrane antigen only by bcl-2-monospecific oligos, overview); Homo sapiens [Rubenstein 2009]
- down-regulated (withdrawal of 3,4-methylenedioxypyrovalerone reduces expression of glutamate carboxypeptidase II in the prefrontal cortex); Rattus norvegicus [Hicks 2017]
- up-regulated (androgen ablation can up-regulate PSMA expression); Homo sapiens [Kuroda 2009]

Localisation:
- Vinca alkaloids destabilize the microtubules leading to basolateral expression of the enzyme and its integration into the basolateral membrane; Homo sapiens [Christiansen 2005]
- brush border; Homo sapiens [Thomas 2006]
- brush border (intestinal brush border membrane); Homo sapiens [Lopreato 2008]
- cell surface; Homo sapiens [Ghosh 2005, Castelletti 2006, Regino 2009]
- cell surface (PSMA is a transmembrane protein commonly found on the surface of late-stage and metastatic prostate cancer); Homo sapiens [Lapi 2009]
- cell surface (of glia and nonmyelinating Schwann cells); Homo sapiens [Thomas 2010]
- cytoplasm (Schwann cell); Rattus norvegicus [Carozzi 2008]
- cytoplasm (present in neurophil cytoplasm, absent from neuronal cytoplasm); Rattus norvegicus [Slusher 1992]
- extracellular; Mus musculus [Bzdega 2004]
- membrane; Homo sapiens, Rattus norvegicus, Mus musculus, Canis lupus familiaris, Macaca mulatta, Macaca fascicularis [Gregorakis 1998, Robinson 1987, Carter 1996, Serval 1992, Subasinghe 1990, Serval 1990, Stauch Slusher 1990, Heston 1997, Thomas 2006, Mesters 2006, Yamamoto 2004, Marchal 2004, Bzdega 2004, Sanabria 2004, Zhong 2005, Davis 2005, Aggarwal 2006, Kozela 2005, Klusak 2009, Lopreato 2008, Barinka 2008, Guilarte 2008, Hillier 2009, Kularatne 2009a, Kularatne 2009b]
- membrane; further papers [Ananias 2009, Kuroda 2009, Liu 2009b, Kuang 2010]
- membrane (GCPII); Homo sapiens [Hlouchova 2009]
- membrane (PSMA); Homo sapiens [Maresca 2009]
- membrane (PSMA is a transmembrane glycoprotein); Homo sapiens [Elsaesser-Beile 2009]
- membrane (PSMA is a transmembrane protein commonly found on the surface of late-stage and metastatic prostate cancer); Homo sapiens [Lapi 2009]
- membrane (PSMA is a type II membrane protein); Homo sapiens [Guo 2011]
- membrane (PSMA is a type II transmembrane glycoprotein); Homo sapiens [Regino 2009]
- membrane (PSMA is a type II transmembrane metallopeptidase); Homo sapiens [Haffner 2009]
- membrane (PSMA is a type II transmembrane protein); Homo sapiens [Mannweiler 2009]
- membrane (extracellular site of Schwann cell membrane); Rattus norvegicus [Berger 1996]
- membrane (inner face of plasma membrane); Homo sapiens [Troyer 1997]
- membrane (membrane-bound); Homo sapiens [Naushad 2016]
- membrane (synaptic plasma membranes); Rattus norvegicus [Blakely 1988]
- membrane (the enzyme is associated with the cell surface membrane. The recombinant enzyme and the mutant enzyme omitting the transmembrane domain is associated with the cell surface membrane, the recombinantly expressed extracellular domain has a cytosolic localization); Homo sapiens [Meighan 2003]
- membrane (transmembrane enzyme); Homo sapiens [Knedlik 2014b]
- membrane (transmembrane protein); Homo sapiens [Ptacek 2018]
- membrane (type II membrane glycoprotein); Homo sapiens, Rattus norvegicus [Zhou 2005]
- membrane (type II membrane protein); Homo sapiens [Barinka 2004]
- membrane (type II transmembrane glycoprotein); Homo sapiens [Kozikowski 2004]
- membrane (type II transmembrane protein); Homo sapiens [Liu 2006]
- microsome; Rattus norvegicus [Ferraris 2014]
- mitochondrion (associated with); Homo sapiens [Troyer 1997]
- plasma membrane; Homo sapiens, Rattus norvegicus [Thomas 2006, Ghosh 2004]
- plasma membrane (direct targeting of the enzyme to the apical plasma membrane, correct sorting into appropriate post-Golgi vesicles depends on the N-glycosylation of the enzyme, integrity of the microtubule skeleton is required for enzyme localization in the apical plasma membrane); Homo sapiens [Christiansen 2005]
- plasma membrane (the enzyme is a type II membrane glycoprotein with an intracellular segment, a transmembrane domain, and an extensive extracellular domain); Mus musculus, Homo sapiens [Ghosh 2004]
- plasma membrane (type II transmembrane glycoprotein); Homo sapiens [Ghosh 2005, Castelletti 2006]
- synapse; Rattus norvegicus [Zhong 2005]
- synapse (fiber C3); Rattus norvegicus, Homo sapiens [Sanabria 2004, Ghose 2004]
- synapse (neuronal); Mus musculus, Homo sapiens [Ghosh 2004]
- synaptic cleft; Mus musculus, Homo sapiens [Bzdega 2004, Barinka 2004]
- synaptosome (synaptoneurosome); Mus musculus [Han 2009]

Source tissue:
- PC-3 cells are PSMA-negative; Homo sapiens [Liu 2009b]
- PC-3 cells lack PSMA; Homo sapiens [Hillier 2009]
- PSMA expression analysis, overview; Homo sapiens [Kuroda 2009]
- analysis of enzyme expression in prostate tissue during carcinoma development; Homo sapiens [Marchal 2004]
- no activity detected in mouse prostate; Mus musculus [Knedlik 2017]
- no activity in PC-3 cells; Homo sapiens [Maresca 2009, Lapi 2009]
- no activity in the PSMA-negative prostate cancer cell line DU 145; Homo sapiens [Elsaesser-Beile 2009]
- quantitative PSMA expression analysis in cancer cell lines and tissues, overview; Homo sapiens [Regino 2009]
- quantitative PSMA expression analysis in cancer cells, overview; Homo sapiens [Haffner 2009]
- tissue distribution of GCPIII activity and expression, overview; Mus musculus [Bzdega 2004]
- 22Rv1 cell; Homo sapiens [Regino 2009]
- astrocyte; Mus musculus, Rattus norvegicus, Homo sapiens [Bzdega 2004, Zhong 2005, Zhou 2005, Ghose 2004, Han 2009, Choi 2014, Youn 2015]
- blood; Homo sapiens [Lopreato 2008]
- blood plasma (the enzyme is present in human blood, and its concentration within a healthy population varies between 1.3 and 17.2 ng/ml); Homo sapiens [Knedlik 2014b]
- brain; Rattus norvegicus, Homo sapiens, Mus musculus [Luthi-Carter 1998, Jackson 1996, Berger 1995, Serval 1992, Subasinghe 1990, Serval 1990, Stauch Slusher 1990, Jackson 2001a, Kozikowski 2004, Thomas 2006, Mesters 2006, Sanabria 2004, Zhong 2005, Zhou 2005, Kozela 2005, Klusak 2009, Guilarte 2008, Han 2009, Thomas 2010, Xi 2010]
- brain (GCPII); Mus musculus [Bzdega 2004]
- brain (amygdala, caudate-putamen, central gray, dorsal raphe, globus pallidus, hippocampus, hypothalamus, locus coerulus, medial and lateral geniculate, olfactory bulb, periaqueductal gray, solitary nucleus, spinal trigeminal nucleus, substantia nigra, superior colliculus, thalamus, corpus callosum, fornix, habenular commissure, solitary tract, stria medularis, stria therminalis); Rattus norvegicus [Slusher 1992]
- brain (considerably increased in prostate carcinoma); Homo sapiens [Knedlik 2017]
- brain (decreased gene expression and activity in the frontal and temporal lobe, the dorsolateral prefrontal cortex, and the hippocampus in schizophrenia, overview, no intracellular activity in pyramidal cells and their dendrites); Homo sapiens [Ghose 2004]
- brain (especially midbrain and cerebellum, quantitative detection of GCPII content in the brain by labeling with [125I]-N-[N-((S)-1,3-dicarboxypropyl)carbamoyl]-S-3-iodo-L-tyrosine is a potent antagonist of the enzyme activity); Mus musculus, Rattus norvegicus [Guilarte 2005]
- brain (forebrain); Rattus norvegicus [Robinson 1987]
- brain (high expression); Mus musculus [Knedlik 2017]
- brain (highest in cerebellum, lowest in telencephalic structures); Rattus norvegicus [Blakely 1988]
- brain (hippocampus); Rattus norvegicus [Bzdega 1997]
- brain (regional distribution); Rattus norvegicus [Fuhrman 1994]
- breast (quantitative expression analysis); Homo sapiens [Aggarwal 2006]
- cell culture; Homo sapiens, Rattus norvegicus [Yamamoto 2004]
- cell culture (cerebral ischemia cell culture model); Rattus norvegicus [Tsukamoto 2005]
- cell culture (cortical cells); Rattus norvegicus [Thomas 2000]
- central nervous system; Homo sapiens, Rattus norvegicus [van der Post 2005, Zhou 2005, Barinka 2004]
- cerebellum; Mus musculus [Bzdega 2004]
- cerebellum (glomeruli in the cerebellum); Mus musculus [Han 2009]
- cerebral cortex (cortical cells dissociated in cell culture); Rattus norvegicus [Thomas 2000]
- cerebrospinal fluid (ventricular, lumbar, and subarachnoid); Homo sapiens [Thomas 2010]
- colorectal cancer cell (primary cancer); Homo sapiens [Haffner 2009]
- CWR22Rv1 cell; Homo sapiens [Ghosh 2005, Kuroda 2009]
- DU-145 cell; Homo sapiens [Guo 2011]
- DU-145 cell (low expression level); Homo sapiens [Regino 2009]
- DU-145 cell (very low enzyme expression level); Homo sapiens [Aggarwal 2006]
- entorhinal cortex; Homo sapiens [Guilarte 2008]
- epithelium; Homo sapiens [Ghosh 2005, Marchal 2004, Christiansen 2005]
- epithelium (prostate gland); Homo sapiens [Guo 2011]
- ganglion (dorsal root ganglia); Rattus norvegicus [Carozzi 2008]
- gastric cancer cell (PSMA is expressed in the neovasculature of multiple nonprostatic solid tumors, it shows a unique expression pattern limited to tumor-associated endothelial cells. Expression in liver metastasis from colorectal cancers and lymph node metastasis from colorectal cancers); Homo sapiens [Haffner 2009]
- glial cell; Homo sapiens [Thomas 2006, Zhou 2005, Thomas 2010]
- glial cell (GCPII, not GCPIII); Mus musculus [Bzdega 2004]
- hippocampus; Mus musculus, Rattus norvegicus, Homo sapiens [Bzdega 2004, Sanabria 2004, Zhou 2005, Ghose 2004]
- hippocampus (CA3 region, dorsal); Rattus norvegicus [Zhong 2005]
- hippocampus (hippocampus-stratum lucidum); Homo sapiens [Guilarte 2008]
- kidney; Rattus norvegicus, Homo sapiens [Blakely 1988, Barinka 2004, Klusak 2009, Guilarte 2008]
- kidney (high expression); Mus musculus [Knedlik 2017]
- kidney (kidney cortex, specifically in the brush border of proximal convoluted tubules); Rattus norvegicus [Slusher 1992]
- liver; Homo sapiens, Rattus norvegicus [Guilarte 2008, Ferraris 2014]
- LNCaP cell; Homo sapiens [Rodriguez 2001, Ding 2007, Liu 2010, Hillier 2009, Regino 2009, Maresca 2009, Lapi 2009, Rubenstein 2009, Guo 2011, Kularatne 2009a, Kularatne 2009b, Kuroda 2009, Liu 2009b]
- LNCaP cell (lymph node metastasis prostate cancer cells); Homo sapiens [Dharmasiri 2009]
- LNCaP cell (originating from a prostate cancer lymph node metastasis); Homo sapiens [Ghosh 2005, Christiansen 2005]
- LNCaP cell (prostate cancer cell line); Homo sapiens [Meighan 2003]
- LNCaP cell (quantitative expression analysis); Homo sapiens [Aggarwal 2006]
- LNCaP cell (subline C4-2); Homo sapiens [Elsaesser-Beile 2009]
- lung (GCPIII); Mus musculus [Bzdega 2004]
- MDA-PCa-2b cell; Homo sapiens [Kuroda 2009]
- medial temporal lobe; Homo sapiens [Guilarte 2008]
- nerve; Procambarus clarkii [Urazaev 2005]
- nervous system; Homo sapiens [Barinka 2008]
- nervous system (GCPII); Homo sapiens [Hlouchova 2009]
- neuron; Homo sapiens, Rattus norvegicus [Yamamoto 2004, Long 2005, Zhong 2005, Zhou 2005, Ghose 2004]
- neuron (CA3 pyramidal neuron); Rattus norvegicus [Sanabria 2004]
- nonmyelinating Schwann cell; Homo sapiens [Thomas 2010]
- ovary (GCPIII); Mus musculus [Bzdega 2004]
- PC-3 cell (very low enzyme expression level); Homo sapiens [Aggarwal 2006]
- peripheral nerve; Rattus norvegicus [Berger 1995]
- peripheral nervous system; Homo sapiens, Rattus norvegicus [Zhou 2005, Barinka 2004, Carozzi 2008]
- phrenic nerve; Rattus norvegicus [Berger 1995]
- plasma; Homo sapiens [Knedlik 2014a]
- prefrontal cortex; Homo sapiens [Guilarte 2008]
- prefrontal cortex (withdrawal of 3,4-methylenedioxypyrovalerone reduces expression of glutamate carboxypeptidase II in the prefrontal cortex); Rattus norvegicus [Hicks 2017]
- prostate; Homo sapiens [Castelletti 2006, Klusak 2009, Guilarte 2008, Liu 2010, Lapi 2009]
- prostate (GCPII); Homo sapiens [Hlouchova 2009]
- prostate (epithelial cells); Homo sapiens [Christiansen 2005]
- prostate (parenchym); Homo sapiens [Ding 2007]
- prostate cancer cell; Homo sapiens [Thomas 2006, Mesters 2006, Christiansen 2005, Davis 2005, Liu 2006, Dharmasiri 2009, Maresca 2009, Guo 2011, Kularatne 2009a, Kularatne 2009b, Colombatti 2009, Liu 2009a, Kuroda 2009]
- prostate cancer cell (PSMA is a transmembrane protein commonly found on the surface of late-stage and metastatic prostate cancer); Homo sapiens [Lapi 2009]
- prostate cancer cell (high PSMA expression level, overexpression in advanced stage prostate adenocarcinomas. PSMA expression analysis and distribution pattern of PSMA in primary and metastatic tumors, immunohistochemic detection, overview); Homo sapiens [Mannweiler 2009]
- prostate cancer cell (high enzyme expression level); Homo sapiens [Haffner 2009]
- prostate cancer cell (highly up-regulated PSMA); Homo sapiens [Hillier 2009]
- prostate cancer cell (overexpression of the enzyme in prostate cancer); Homo sapiens [Ghosh 2005]
- prostate cancer cell (prostate-specific membrane antigen, PSMA); Homo sapiens [Zhou 2005]
- prostate cancer cell line (prostate cancer cell line); Homo sapiens [Marchal 2004]
- prostate carcinoma cell; Mus musculus, Homo sapiens [Ghosh 2004]
- prostate carcinoma cell (overexpression of PMSA); Homo sapiens [Castelletti 2006]
- prostate epithelium; Homo sapiens [Hillier 2009, Mannweiler 2009]
- prostate gland; Homo sapiens, Mus musculus, Rattus norvegicus [Rawlings 1997, Gregorakis 1998, Maraj 1998, Ghosh 2004, Liu 2006, Knedlik 2017]
- prostate gland (epithelial cells); Homo sapiens [Ghosh 2005]
- prostate gland (highly expressed, might be associated with prostate cancer progression); Homo sapiens [Knedlik 2014b]
- prostate gland (prostate form of the enzyme is termed prostate-specific membrane antigen); Homo sapiens [Thomas 2006, Barinka 2004]
- prostate gland (prostate-specific membrane antigen, PSMA); Homo sapiens [Zhou 2005]
- prostate gland (prostrate carcinoma cell line LNCaP); Homo sapiens [Carter 1996, Pinto 1996, Heston 1997, Troyer 1997]
- prostate gland (quantitative expression analysis); Mus musculus, Homo sapiens, Canis lupus familiaris, Macaca mulatta, Macaca fascicularis [Aggarwal 2006]
- prostate gland cancer cell (considerably increased in prostate carcinoma); Homo sapiens [Knedlik 2017]
- prostate gland cancer cell (lymph node metastasis, PSMA is highly expressed in 100% of the lymph node metastases originating from prostate cancer); Homo sapiens [Ananias 2009]
- prostate gland cancer cell (prostatic adenocarcinoma and intraepithelial neoplasia); Homo sapiens [Marchal 2004]
- prostate gland epithelium (high expression level); Homo sapiens [Regino 2009]
- salivary gland (high expression); Mus musculus [Knedlik 2017]
- Schwann cell; Rattus norvegicus [Carozzi 2008]
- sciatic nerve; Rattus norvegicus [Berger 1995, Carozzi 2008]
- sciatic nerve (expressed during late embryonal and early postnatal development. During the first prenatal week the enzyme is downregulated in myelinating Schwann cells while the total enzyme concentrations in the nerves are transiently increased); Rattus norvegicus [Berger 1996]
- sciatic nerve (modeling); Homo sapiens, Rattus norvegicus [Yamamoto 2004]
- serum (higher level in patients with prostrate cancer, lower levels in healthy male donors); Homo sapiens [Fair 1997]
- small intestine; Homo sapiens [Barinka 2004, Klusak 2009, Guilarte 2008]
- small intestine (GCPII); Homo sapiens [Hlouchova 2009]

References:
[Luthi-Carter 1998] Luthi-Carter, R.; Berger, U.V.; Barczak, A.K.; Enna, M.; Coyle, J.T. Isolation and expression of rat brain cDNA encoding glutamate carboxypeptidase II (1998), Proc. Natl. Acad. Sci. USA, 95, 3215-3220.
[Rawlings 1997] Rawlings, N.D.; Barrett, A.J. Structure of membrane glutamate carboxypeptidase (1997), Biochim. Biophys. Acta, 1339, 247-252.
[Gregorakis 1998] Gregorakis, A.K.; Holmes, E.H.; Murphy, G.P. Prostrate-specific membrane antigen: current and future utility (1998), Semin. Urol. Oncol., 16, 2-12.
[Maraj 1998] Maraj, B.H.; Whelan, P.; Markham, A.F. Prostate-specific membrane antigen (1998), Br. J. Urol., 81, 523-528.
[Fair 1997] Fair, W.R.; Israeli, R.S.; Heston, W.D.W. Prostrate-specific membrane antigen (1997), Prostate, 32, 140-148.
[Bzdega 1997] Bzdega, T.; Turi, T.; Wroblewska, B.; She, D.; Chung, H.S.; Kim, H.; Neale, J.H. Molecular cloning of a peptidase against N-aspartylglutamate from a rat hippocampal cDNA library (1997), J. Neurochem., 69, 2270-2277.
[Robinson 1987] Robinson, M.B.; Blakely, R.D.; Couto, R.; Coyle, J.T. Hydrolysis of the brain dipeptide N-acetyl-L-aspartyl-L-glutamate (1987), J. Biol. Chem., 262, 14498-14506.
[Jackson 1996] Jackson, P.F.; Cole, D.C.; Slusher, B.S.; Stetz, S.L.; Ross, L.E.; Donzanti, B.A.; Trainor, D.A. Design, synthesis and biological activity of a potent inhibitor of the neuropeptidase N-acetylated alpha-linked acidic dipeptidase (1996), J. Med. Chem., 39, 619-622.
[Carter 1996] Carter, R.E.; Feldman, A.R.; Coyle, J.T. Prostrate-specific membrane antigen is a hydrolase with substrate and pharmacologic characteristics of a neuropeptidase (1996), Proc. Natl. Acad. Sci. USA, 93, 749-753.
[Pinto 1996] Pinto, J.T.; Suffoletto, B.P.; Berzin, T.M.; Qiao, C.H.; Lin, S.; Tong, W.P.; May, F.; Mukherjee, B.; Heston, W.D.W. Prostate-specific membrane antigen: a novel folate hydrolase in human prostatic carcinoma cells (1996), Clin. Cancer Res., 2, 1445-1451.
[Berger 1996] Berger, U.V.; Schwab, M.E. N-Acetylated alpha-linked acidic dipeptidase may be involved in axon-Schwann cell signalling (1996), J. Neurocytol., 25, 499-512.
[Berger 1995] Berger, U.V.; Carter, R.E.; McKee, M.; Coyle, J.T. N-Acetylated alpha-linked acidic dipeptidase is expressed by non-myelinating-Schwann cells in the peripheral nervous system (1995), J. Neurocytol., 24, 9-109.
[Serval 1992] Serval, V.; Galli, T.; Glowinski, J.; Lavielle, S. In vitro and in vivo inhibition of N-acetyl-L-aspartyl-L-glutamate catabolism by N-acetylated L-glutamate analogs (1992), J. Pharmacol. Exp. Ther., 260, 1093-1100.
[Subasinghe 1990] Subasinghe, N.; Schulte, M.; Chan, M.Y.M.; Roon, R.J.; Koerner, J.F.; Johnson, R.L. Synthesis of acyclic and dehydroaspartic acid analogues of Ac-Asp-Glu-OH and their inhibition of rat brain N-acetylated alpha-linked acidic dipeptidase (NAALA dipeptidase) (1990), J. Med. Chem., 33, 2734-2744.
[Serval 1990] Serval, V.; Barbeito, L.; Pittaluga, A.; Cheramy, A.; Lavielle, S.; Glowinski, J. Competitive inhibition of N-acetylated-alpha-linked acidic dipeptidase activity by N-acetyl-L-aspartyl-beta-linked L-glutamate (1990), J. Neurochem., 55, 39-46.
[Stauch Slusher 1990] Stauch Slusher, B.; Robinson, M.B.; Tsai, G.; Simmons, M.L.; Richards, S.S.; Coyle, J.T. Rat brain N-acetylated alpha-linked acidic dipeptidase activity (1990), J. Biol. Chem., 265, 21297-21301.
[Heston 1997] Heston, W.D.W. Characterization and glutamyl preferring carboxypeptidase function of prostrate specific membrane antigen: a novel folate hydrolase (1997), Urology, 49 (3A Suppl), 104-112.
[Fuhrman 1994] Fuhrman, S.; Palkovits, M.; Cassidy, M.; Neale, J.H. The regional distribution of N-acetylaspartylglutamate (NAAG) and peptidase activity against NAAG in the rat nervous system (1994), J. Neurochem., 62, 275-281.
[Blakely 1988] Blakely, R.D.; Robinson, M.B.; Thompson, R.C.; Coyle, J.T. Hydrolysis of the brain dipeptide N-acetyl-L-aspartyl-L-glutamate: subcellular and regional distribution, ontogeny, and the effect of lesions on N-acetylated-alpha-linked acidic dipeptidase activity (1988), J. Neurochem., 50, 1200-1209.
[Slusher 1992] Slusher, B.S.; Tsai, G.; Yoo, G.; Coyle, J.T. Immunocytochemical localization of the N-acetyl-aspartyl-glutamate (NAAG) hydrolyzing enzyme N-acetylated alpha-linked acidic dipeptidase (NAALADase) (1992), J. Comp. Neurol., 315, 217-229.
[Troyer 1997] Troyer, J.K.; Beckett, M.L.; Wright, G.L. Location of prostrate-specific membrane antigen in the LNCaP prostrate carcinoma cell line (1997), Prostate, 30, 232-242.
[Jackson 2001a] Jackson, P.F.; Slusher, B.S. Design of NAALADase inhibitors: a novel neuroprotective strategy (2001), Curr. Med. Chem., 8, 949-957.
[Rodriguez 2001] Rodriguez, C.E.; Lu, H.; Martinez, A.R.; Hu, Y.; Brunelle, A.; Berkman, C.E. Inhibition of glutamate carboxypeptidase II by phosphonamidothionate derivatives of glutamic acid (2001), J. Enzyme Inhib., 16, 359-365.
[Kozikowski 2004] Kozikowski, A.P.; Zhang, J.; Nan, F.; Petukhov, P.A.; Grajkowska, E.; Wroblewski, J.T.; Yamamoto, T.; Bzdega, T.; Wroblewska, B.; Neale, J.H. Synthesis of urea-based inhibitors as active site probes of glutamate carboxypeptidase II: efficacy as analgesic agents (2004), J. Med. Chem., 47, 1729-1738.
[Thomas 2000] Thomas, A.G.; Vornov, J.J.; Olkowski, J.L.; Merion, A.T.; Slusher, B.S. N-Acetylated alpha-linked acidic dipeptidase converts N-acetylaspartylglutamate from a neuroprotectant to a neurotoxin (2000), J. Pharmacol. Exp. Ther., 295, 16-22.
[Meighan 2003] Meighan, M.A.; Dickerson, M.T.; Glinskii, O.; Glinsky, V.V.; Wright, G.L., Jr.; Deutscher, S.L. Recombinant glutamate carboxypeptidase II (prostate specific membrane antigen-PSMA)-cellular localization and bioactivity analyses (2003), J. Protein Chem., 22, 317-326.
[Thomas 2006] Thomas, A.G.; Wozniak, K.M.; Tsukamoto, T.; Calvin, D.; Wu, Y.; Rojas, C.; Vornov, J.; Slusher, B.S. Glutamate carboxypeptidase II (NAALADase) inhibition as a novel therapeutic strategy (2006), Adv. Exp. Med. Biol., 576, 327-37.
[van der Post 2005] van der Post, J.P.; de Visser, S.J.; de Kam, M.L.; Woelfler, M.; Hilt, D.C.; Vornov, J.; Burak, E.S.; Bortey, E.; Slusher, B.S.; Limsakun, T.; Cohen, A.F.; van Gerven, J.M. The central nervous system effects, pharmacokinetics and safety of the NAALADase-inhibitor GPI 5693 (2005), Br. J. Clin. Pharmacol., 60, 128-136.
[Ghosh 2005] Ghosh, A.; Wang, X.; Klein, E.; Heston, W.D. Novel role of prostate-specific membrane antigen in suppressing prostate cancer invasiveness (2005), Cancer Res., 65, 727-731.
[Mesters 2006] Mesters, J.R.; Barinka, C.; Li, W.; Tsukamoto, T.; Majer, P.; Slusher, B.S.; Konvalinka, J.; Hilgenfeld, R. Structure of glutamate carboxypeptidase II, a drug target in neuronal damage and prostate cancer (2006), EMBO J., 25, 1375-1384.
[Yamamoto 2004] Yamamoto, T.; Hirasawa, S.; Wroblewska, B.; Grajkowska, E.; Zhou, J.; Kozikowski, A.; Wroblewski, J.; Neale, J.H. Antinociceptive effects of N-acetylaspartylglutamate (NAAG) peptidase inhibitors ZJ-11, ZJ-17 and ZJ-43 in the rat formalin test and in the rat neuropathic pain model (2004), Eur. J. Neurosci., 20, 483-494.
[Long 2005] Long, J.B.; Yourick, D.L.; Slusher, B.S.; Robinson, M.B.; Meyerhoff, J.L. Inhibition of glutamate carboxypeptidase II (NAALADase) protects against dynorphin A-induced ischemic spinal cord injury in rats (2005), Eur. J. Pharmacol., 508, 115-122.
[Marchal 2004] Marchal, C.; Redondo, M.; Padilla, M.; Caballero, J.; Rodrigo, I.; Garcia, J.; Quian, J.; Boswick, D.G. Expression of prostate specific membrane antigen (PSMA) in prostatic adenocarcinoma and prostatic intraepithelial neoplasia (2004), Histol. Histopathol., 19, 715-718.
[Castelletti 2006] Castelletti, D.; Fracasso, G.; Alfalah, M.; Cingarlini, S.; Colombatti, M.; Naim, H.Y. Apical transport and folding of prostate-specific membrane antigen occurs independent of glycan processing (2006), J. Biol. Chem., 281, 3505-3512.
[Ghosh 2004] Ghosh, A.; Heston, W.D. Tumor target prostate specific membrane antigen (PSMA) and its regulation in prostate cancer (2004), J. Cell. Biochem., 91, 528-539.
[Tsukamoto 2005] Tsukamoto, T.; Majer, P.; Vitharana, D.; Ni, C.; Hin, B.; Lu, X.C.; Thomas, A.G.; Wozniak, K.M.; Calvin, D.C.; Wu, Y.; Slusher, B.S.; Scarpetti, D.; Bonneville, G.W. Enantiospecificity of glutamate carboxypeptidase II inhibition (2005), J. Med. Chem., 48, 2319-2324.
[Bzdega 2004] Bzdega, T.; Crowe, S.L.; Ramadan, E.R.; Sciarretta, K.H.; Olszewski, R.T.; Ojeifo, O.A.; Rafalski, V.A.; Wroblewska, B.; Neale, J.H. The cloning and characterization of a second brain enzyme with NAAG peptidase activity (2004), J. Neurochem., 89, 627-635.
[Urazaev 2005] Urazaev, A.K.; Grossfeld, R.M.; Lieberman, E.M. Regulation of glutamate carboxypeptidase II hydrolysis of N-acetylaspartylglutamate (NAAG) in crayfish nervous tissue is mediated by glial glutamate and acetylcholine receptors (2005), J. Neurochem., 93, 605-610.
[Sanabria 2004] Sanabria, E.R.; Wozniak, K.M.; Slusher, B.S.; Keller, A. GCP II (NAALADase) inhibition suppresses mossy fiber-CA3 synaptic neurotransmission by a presynaptic mechanism (2004), J. Neurophysiol., 91, 182-193.
[Zhong 2005] Zhong, C.; Zhao, X.; Sarva, J.; Kozikowski, A.; Neale, J.H.; Lyeth, B.G. NAAG peptidase inhibitor reduces acute neuronal degeneration and astrocyte damage following lateral fluid percussion TBI in rats (2005), J. Neurotrauma, 22, 266-276.
[Christiansen 2005] Christiansen, J.J.; Rajasekaran, S.A.; Inge, L.; Cheng, L.; Anilkumar, G.; Bander, N.H.; Rajasekaran, A.K. N-glycosylation and microtubule integrity are involved in apical targeting of prostate-specific membrane antigen: implications for immunotherapy (2005), Mol. Cancer Ther., 4, 704-714.
[Zhou 2005] Zhou, J.; Neale, J.H.; Pomper, M.G.; Kozikowski, A.P. NAAG peptidase inhibitors and their potential for diagnosis and therapy (2005), Nat. Rev. Drug Discov., 4, 1015-1026.
[Ghose 2004] Ghose, S.; Weickert, C.S.; Colvin, S.M.; Coyle, J.T.; Herman, M.M.; Hyde, T.M.; Kleinman, J.E. Glutamate carboxypeptidase II gene expression in the human frontal and temporal lobe in schizophrenia (2004), Neuropsychopharmacology, 29, 117-125.
[Guilarte 2005] Guilarte, T.R.; McGlothan, J.L.; Foss, C.A.; Zhou, J.; Heston, W.D.; Kozikowski, A.P.; Pomper, M.G. Glutamate carboxypeptidase II levels in rodent brain using [125I]DCIT quantitative autoradiography (2005), Neurosci. Lett., 387, 141-144.
[Davis 2005] Davis, M.I.; Bennett, M.J.; Thomas, L.M.; Bjorkman, P.J. Crystal structure of prostate-specific membrane antigen, a tumor marker and peptidase (2005), Proc. Natl. Acad. Sci. USA, 102, 5981-5986.
[Aggarwal 2006] Aggarwal, S.; Ricklis, R.M.; Williams, S.A.; Denmeade, S.R. Comparative study of PSMA expression in the prostate of mouse, dog, monkey, and human (2006), Prostate, 66, 903-910.
[Liu 2006] Liu, T.; Toriyabe, Y.; Berkman, C.E. Purification of prostate-specific membrane antigen using conformational epitope-specific antibody-affinity chromatography (2006), Protein Expr. Purif., 49, 251-255.
[Barinka 2004] Barinka, C.; Sacha, P.; Sklenar, J.; Man, P.; Bezouska, K.; Slusher, B.S.; Konvalinka, J. Identification of the N-glycosylation sites on glutamate carboxypeptidase II necessary for proteolytic activity (2004), Protein Sci., 13, 1627-1635.
[Kozela 2005] Kozela, E.; Wrobel, M.; Kos, T.; Wojcikowski, J.; Daniel, W.A.; Wozniak, K.M.; Slusher, B.S.; Popik, P. 2-MPPA, a selective glutamate carboxypeptidase II inhibitor, attenuates morphine tolerance but not dependence in C57/Bl mice (2005), Psychopharmacology, 183, 275-284.
[Ding 2007] Ding, P.; Helquist, P.; Miller, M.J. Design, synthesis and pharmacological activity of novel enantiomerically pure phosphonic acid-based NAALADase inhibitors (2007), Org. Biomol. Chem., 5, 826-831.
[Klusak 2009] Klusak, V.; Barinka, C.; Plechanovova, A.; Mlcochova, P.; Konvalinka, J.; Rulisek, L.; Lubkowski, J. Reaction mechanism of glutamate carboxypeptidase II revealed by mutagenesis, X-ray crystallography, and computational methods (2009), Biochemistry, 48, 4126-4138.
[Lopreato 2008] Lopreato, F.R.; Stabler, S.P.; Carvalho, F.R.; Hirata, R.D.; Hirata, M.H.; Robi, D.L.; Sampaio-Neto, L.F.; Allen, R.H.; Guerra-Shinohara, E.M. Relationships between gene polymorphisms of folate-related proteins and vitamins and metabolites in pregnant women and neonates (2008), Clin. Chim. Acta, 398, 134-139.
[Carozzi 2008] Carozzi, V.A.; Canta, A.; Oggioni, N.; Ceresa, C.; Marmiroli, P.; Konvalinka, J.; Zoia, C.; Bossi, M.; Ferrarese, C.; Tredici, G.; Cavaletti, G. Expression and distribution of high affinity glutamate transporters GLT1, GLAST, EAAC1 and of GCPII in the rat peripheral nervous system (2008), J. Anat., 213, 539-546.
[Barinka 2008] Barinka, C.; Byun, Y.; Dusich, C.L.; Banerjee, S.R.; Chen, Y.; Castanares, M.; Kozikowski, A.P.; Mease, R.C.; Pomper, M.G.; Lubkowski, J. Interactions between human glutamate carboxypeptidase II and urea-based inhibitors: structural characterization (2008), J. Med. Chem., 51, 7737-7743.
[Guilarte 2008] Guilarte, T.R.; Hammoud, D.A.; McGlothan, J.L.; Caffo, B.S.; Foss, C.A.; Kozikowski, A.P.; Pomper, M.G. Dysregulation of glutamate carboxypeptidase II in psychiatric disease (2008), Schizophr. Res., 99, 324-332.
[Han 2009] Han, L.; Picker, J.D.; Schaevitz, L.R.; Tsai, G.; Feng, J.; Jiang, Z.; Chu, H.C.; Basu, A.C.; Berger-Sweeney, J.; Coyle, J.T. Phenotypic characterization of mice heterozygous for a null mutation of glutamate carboxypeptidase II (2009), Synapse, 63, 625-635.
[Thomas 2010] Thomas, A.G.; Rojas, C.J.; Hill, J.R.; Shaw, M.; Slusher, B.S. Bioanalysis of N-acetyl-aspartyl-glutamate as a marker of glutamate carboxypeptidase II inhibition (2010), Anal. Biochem., 404, 94-96.
[Liu 2010] Liu, T.; Wu, L.Y.; Berkman, C.E. Prostate-specific membrane antigen-targeted photodynamic therapy induces rapid cytoskeletal disruption (2010), Cancer Lett., 296, 106-112.
[Hillier 2009] Hillier, S.M.; Maresca, K.P.; Femia, F.J.; Marquis, J.C.; Foss, C.A.; Nguyen, N.; Zimmerman, C.N.; Barrett, J.A.; Eckelman, W.C.; Pomper, M.G.; Joyal, J.L.; Babich, J.W. Preclinical evaluation of novel glutamate-urea-lysine analogues that target prostate-specific membrane antigen as molecular imaging pharmaceuticals for prostate cancer (2009), Cancer Res., 69, 6932-6940.
[Regino 2009] Regino, C.A.; Wong, K.J.; Milenic, D.E.; Holmes, E.H.; Garmestani, K.; Choyke, P.L.; Brechbiel, M.W. Preclinical evaluation of a monoclonal antibody (3C6) specific for prostate-specific membrane antigen (2009), Curr. Radiopharm., 2, 9-17.
[Dharmasiri 2009] Dharmasiri, U.; Balamurugan, S.; Adams, A.A.; Okagbare, P.I.; Obubuafo, A.; Soper, S.A. Highly efficient capture and enumeration of low abundance prostate cancer cells using prostate-specific membrane antigen aptamers immobilized to a polymeric microfluidic device (2009), Electrophoresis, 30, 3289-3300.
[Hlouchova 2009] Hlouchova, K.; Barinka, C.; Konvalinka, J.; Lubkowski, J. Structural insight into the evolutionary and pharmacologic homology of glutamate carboxypeptidases II and III (2009), FEBS J., 276, 4448-4462.
[Haffner 2009] Haffner, M.C.; Kronberger, I.E.; Ross, J.S.; Sheehan, C.E.; Zitt, M.; Muehlmann, G.; Ofner, D.; Zelger, B.; Ensinger, C.; Yang, X.J.; Geley, S.; Margreiter, R.; Bander, N.H. Prostate-specific membrane antigen expression in the neovasculature of gastric and colorectal cancers (2009), Hum. Pathol., 40, 1754-1761.
[Maresca 2009] Maresca, K.; Hillier, S.; Femia, F.; Keith, D.; Barone, C.; Joyal, J.; Zimmerman, C.; Kozikowski, A.; Barrett, J.; Eckelman, W.; Babich, J. A series of halogenated heterodimeric inhibitors of prostate specific membrane antigen (PSMA) as radiolabeled probes for targeting prostate cancer (2009), J. Med. Chem., 52, 347-357.
[Xi 2010] Xi, Z.X.; Li, X.; Peng, X.Q.; Li, J.; Chun, L.; Gardner, E.L.; Thomas, A.G.; Slusher, B.S.; Ashby, C.R. Inhibition of NAALADase by 2-PMPA attenuates cocaine-induced relapse in rats: a NAAG-mGluR2/3-mediated mechanism (2010), J. Neurochem., 112, 564-576.
[Lapi 2009] Lapi, S.E.; Wahnishe, H.; Pham, D.; Wu, L.Y.; Nedrow-Byers, J.R.; Liu, T.; Vejdani, K.; VanBrocklin, H.F.; Berkman, C.E.; Jones, E.F. Assessment of an 18F-labeled phosphoramidate peptidomimetic as a new prostate-specific membrane antigen-targeted imaging agent for prostate cancer (2009), J. Nucl. Med., 50, 2042-2048.
[Elsaesser-Beile 2009] Elsaesser-Beile, U.; Reischl, G.; Wiehr, S.; Buehler, P.; Wolf, P.; Alt, K.; Shively, J.; Judenhofer, M.S.; Machulla, H.J.; Pichler, B.J. PET imaging of prostate cancer xenografts with a highly specific antibody against the prostate-specific membrane antigen (2009), J. Nucl. Med., 50, 606-611.
[Rubenstein 2009] Rubenstein, M.; Hollowell, C.M.; Guinan, P. Increased prostate-specific membrane antigen expression in LNCaP cells following treatment with bispecific antisense oligonucleotides directed against bcl-2 and EGFR (2009), Med. Oncol., 27, 1212-1218.
[Guo 2011] Guo, Z.; Huang, H.; Zeng, L.; Du, T.; Xu, K.; Lin,T.; Jiang, C.; Dong, W.; Cao, Y.; Chen, J.; Zhong, W.; Huang, J. Lentivirus-mediated RNAi knockdown of prostate-specific membrane antigen suppresses growth, reduces migration ability and the invasiveness of prostate cancer cells (2011), Med. Oncol., 28, 878-887.
[Kularatne 2009a] Kularatne, S.A.; Wang, K.; Santhapuram, H.K.; Low, P.S. Prostate-specific membrane antigen targeted imaging and therapy of prostate cancer using a PSMA inhibitor as a homing ligand (2009), Mol. Pharm., 6, 780-789.
[Kularatne 2009b] Kularatne, S.A.; Zhou, Z.; Yang, J.; Post, C.B.; Low, P.S. Design, synthesis, and preclinical evaluation of prostate-specific membrane antigen targeted (99m)Tc-radioimaging agents (2009), Mol. Pharm., 6, 790-800.
[Mannweiler 2009] Mannweiler, S.; Amersdorfer, P.; Trajanoski, S.; Terrett, J.; King, D.; Mehes, G. Heterogeneity of prostate-specific membrane antigen (PSMA) expression in prostate carcinoma with distant metastasis (2009), Pathol. Oncol. Res., 15, 167-172.
[Colombatti 2009] Colombatti, M.; Grasso, S.; Porzia, A.; Fracasso, G.; Scupoli, M.T.; Cingarlini, S.; Poffe, O.; Naim, H.Y.; Heine, M.; Tridente, G.; Mainiero, F.; Ramarli, D. The prostate specific membrane antigen regulates the expression of IL-6 and CCL5 in prostate tumour cells by activating the MAPK pathways (2009), PLoS ONE, 4, e4608.
[Ananias 2009] Ananias, H.J.; van den Heuvel, M.C.; Helfrich, W.; de Jong, I.J. Expression of the gastrin-releasing peptide receptor, the prostate stem cell antigen and the prostate-specific membrane antigen in lymph node and bone metastases of prostate cancer (2009), Prostate, 69, 1101-1108.
[Liu 2009a] Liu, C.; Hasegawa, K.; Russell, S.J.; Sadelain, M.; Peng, K.W. Prostate-specific membrane antigen retargeted measles virotherapy for the treatment of prostate cancer (2009), Prostate, 69, 1128-1141.
[Kuroda 2009] Kuroda, K.; Liu, H.; Kim, S.; Guo, M.; Navarro, V.; Bander, N.H. Docetaxel down-regulates the expression of androgen receptor and prostate-specific antigen but not prostate-specific membrane antigen in prostate cancer cell lines: implications for PSA surrogacy (2009), Prostate, 69, 1579-1585.
[Liu 2009b] Liu, T.; Wu, L.Y.; Choi, J.K.; Berkman, C.E. In vitro targeted photodynamic therapy with a pyropheophorbide - a conjugated inhibitor of prostate-specific membrane antigen (2009), Prostate, 69, 585-594.
[Kuang 2010] Kuang, Y.; Zhu, H.; Weng, X.; Liu, X.; Chen, Z.; Chen, H.; Jiang, B.; Zheng, Y. Antitumor immune response induced by DNA vaccine encoding human prostate-specific membrane antigen and mouse 4-1BBL (2010), Urology, 76, 510e1-510e6.
[Choi 2014] Choi, J.; Kim, J.; Jo, S. Acetylation regulates the stability of glutamate carboxypeptidase II protein in human astrocytes (2014), Biochem. Biophys. Res. Commun., 450, 372-377.
[Ferraris 2014] Ferraris, D.V.; Majer, P.; Ni, C.; Slusher, C.E.; Rais, R.; Wu, Y.; Wozniak, K.M.; Alt, J.; Rojas, C.; Slusher, B.S.; Tsukamoto, T. delta-Thiolactones as prodrugs of thiol-based glutamate carboxypeptidase II (GCPII) inhibitors (2014), J. Med. Chem., 57, 243-247.
[Knedlik 2014a] Knedlik, T.; Navratil, V.; Vik, V.; Pacik, D.; Sacha, P.; Konvalinka, J. Detection and quantitation of glutamate carboxypeptidase II in human blood (2014), Prostate, 74, 768-780.
[Youn 2015] Youn, S.; Kim, K.; Ptacek, J.; Ok, K.; Novakova, Z.; Kim, Y.; Koo, J.; Barinka, C.; Byun, Y. Carborane-containing urea-based inhibitors of glutamate carboxypeptidase II Synthesis and structural characterization (2015), Bioorg. Med. Chem. Lett., 25, 5232-5236 .
[Knedlik 2017] Knedlik, T.; Vorlova, B.; Navratil, V.; Tykvart, J.; Sedlak, F.; Vaculin, S.; Franek, M.; Sacha, P.; Konvalinka, J. Mouse glutamate carboxypeptidase II (GCPII) has a similar enzyme activity and inhibition profile but a different tissue distribution to human GCPII (2017), FEBS Open Bio, 7, 1362-1378 .
[Naushad 2016] Naushad, S.M.; Janaki Ramaiah, M.; Stanley, B.A.; Prasanna Lakshmi, S.; Vishnu Priya, J.; Hussain, T.; Alrokayan, S.A.; Kutala, V.K. In silico approaches to identify the potential inhibitors of glutamate carboxypeptidase II (GCPII) for neuroprotection (2016), J. Theor. Biol., 406, 137-142 .
[Knedlik 2014b] Knedlik, T.; Nayvratil, V.; Vik, V.; Pacik, D.; Sacha, P.; Konvalinka, J. Detection and quantitation of glutamate carboxypeptidase II in human blood (2014), Prostate, 74, 768-780 .
[Ptacek 2018] Ptacek, J.; Nedvedova, J.; Navratil, M.; Havlinova, B.; Konvalinka, J.; Barinka, C. The calcium-binding site of human glutamate carboxypeptidase II is critical for dimerization, thermal stability, and enzymatic activity (2018), Protein Sci., 27, 1575-1584 .
[Hicks 2017] Hicks, C.; Gregg, R.A.; Nayak, S.U.; Cannella, L.A.; Schena, G.J.; Tallarida, C.S.; Reitz, A.B.; Smith, G.R.; Rawls, S.M. Glutamate carboxypeptidase II (GCPII) inhibitor 2-PMPA reduces rewarding effects of the synthetic cathinone MDPV in rats a role for N-acetylaspartylglutamate (NAAG) (2017), Psychopharmacology, 234, 1671-1681 .